Lipoic acid metabolism in Natronomonas pharaonis
Subsystem of OptFlux repository model iOG654, a genome-scale metabolic model of Natronomonas pharaonis. It holds 4 reactions.
The model file names no subsystems; reactions are grouped by the subsystem or pathway that their identifiers have in BiGG, VMH, KEGG or MetaCyc, so a group may be only a fragment of its pathway.

reaction | equation | compartment | EC | gene rule | PMID
2.7.7.63 | ATP + Lipoate -> Pyrophosphate + Lipoyl-AMP | intracellular | - | - | -
2.7.7.63 | Lipoyl-AMP + Apoprotein -> Protein N6-(lipoyl)lysine + AMP + H+ | intracellular | - | - | -
2.8.1.8 | Octanoyl-[acp] + 2 Sulfur + 2 S-Adenosyl-L-methionine -> Lipoyl-[acp] + 2 L-Methionine + 2 5'-Deoxyadenosine | intracellular | - | - | -
2.3.1.181 | Lipoyl-[acp] + Apoprotein -> Protein N6-(lipoyl)lysine + Acyl-carrier protein | intracellular | - | - | -